Impact of pridopidine treatment on BDNF signalling, AKT activation, and the glucocorticoid pathway
Pridopidine activates neuroprotective pathways impaired in Huntington Disease. Michal Geva, et al. Hum Mol Genet. 2016 Sep 15;25(18):3975-3987. PMC5291233, F6

Automatic matches of the figure's words to Homo sapiens gene names (unchecked): BDNF, NTRK2, IRS2, CEBPB, CDKN1A, NR4A1, MDM2, DDIT4, GPD1, EGR1, HOMER1, DUSP1, EGR2, ARC, PDK4, NFKBIA, FOS
